Text mining of the figure suggests these Homo sapiens genes: ERAP2, MIF, GFPT2, CD74, PI3, CTSK, TFRC, 100187907

Caption: An extensive literature search revealed that the candidate genes are cross-linked to 3 signaling pathways: NF-κB, Akt and MAPK, which all play a role in cancer. NF-κB signaling pathway has a crucial role in regulating immune responses, whereas Akt signaling has been shown to inhibit the growth of GBM cells and GBM stem-like cells that may also be impaired by MAPK signaling disruption. Because of the RT-qPCR results, CTSK's role has been examined and it was found via cross linking to other candidate genes obtained via osteopontin (OPN) gene functions.
Paper: Expression Analysis of All Protease Genes Reveals Cathepsin K to Be Overexpressed in Glioblastoma. Urška Verbovšek, et al. PLoS One. 2014;9(10):e111819. PMC4214761, F5
Pathway figure: Expression Analysis of All Protease Genes Reveals Cathepsin K to Be Overexpressed in Glioblastoma
